# CDX1 (caudal type homeobox 1)

Organism: Homo sapiens
Source: HTRIdb
Content: experimentally verified transcription factor binding to human genes, grouped by technique and paper

Electrophoretic Mobility Shift Assay, PMID 18819935 (1):
DSC2
